kanamycin biosynthetic gene cluster from Streptomyces kanamyceticus (MIBiG BGC0000703)

Organism: Streptomyces kanamyceticus (NCBI taxon 1967)
Biosynthetic class: saccharide
Locus: CP023699.1, positions 1695607-1729284
Annotation: completeness unknown, quality questionable.

Compounds
kanamycin: C18H36N4O11, 484.2381 Da; SMILES C1[C@H]([C@@H]([C@H]([C@@H]([C@H]1N)O[C@@H]2[C@@H]([C@H]([C@@H]([C@H](O2)CN)O)O)O)O)O[C@@H]3[C@@H]([C@H]([C@@H]([C@H](O3)CO)O)N)O)N; database ids pubchem:6032

Genes, in cluster order
CP970_06595 (QEU90618.1; 832 aa, - strand): PAS domain-containing protein. predicted role: other
CP970_06600 (QEU90619.1; 811 aa, - strand): MFS transporter. predicted role: transport
CP970_06605 (QEU90620.1; 147 aa, - strand): SRPBCC family protein. domain order Polyketide_cyc2
CP970_06610 (QEU90621.1; 415 aa, - strand): arsenic transporter
CP970_06615 (QEU90622.1; 64 aa, - strand): antitoxin
aac_6__ (CP970_06620, QEU90623.1; 157 aa, + strand): aminoglycoside 6'-N-acetyltransferase. predicted role: biosynthetic, additional
CP970_06625 (QEU90624.1; 388 aa, - strand): hypothetical protein
CP970_06630 (QEU90625.1; 175 aa, - strand): hypothetical protein
CP970_06635 (QEU97141.1; 147 aa, - strand): hypothetical protein
CP970_06640 (QEU90626.1; 369 aa, + strand): streptomycin biosynthesis protein
CP970_06645 (QEU90627.1; 395 aa, + strand): hypothetical protein. predicted role: biosynthetic, additional; domain order PKS_ER
CP970_06650 (QEU90628.1; 413 aa, + strand): MFS transporter. predicted role: transport
CP970_06655 (QEU90629.1; 543 aa, + strand): aminotransferase class III-fold pyridoxal phosphate-dependent enzyme. predicted role: biosynthetic, additional; domain order Aminotran_3
CP970_06660 (QEU90630.1; 508 aa, + strand): GMC family oxidoreductase
CP970_06665 (QEU90631.1; 427 aa, + strand): DegT/DnrJ/EryC1/StrS family aminotransferase. predicted role: biosynthetic, additional; domain order Aminotran_1_2
CP970_06670 (QEU90632.1; 390 aa, + strand): iron-containing alcohol dehydrogenase. predicted role: biosynthetic; domains DOIS, DHQ_synthase
CP970_06675 (QEU90633.1; 373 aa, + strand): gfo/Idh/MocA family oxidoreductase. predicted role: biosynthetic, additional
CP970_06680 (QEU90634.1; 418 aa, + strand): glycosyltransferase family 1 protein. predicted role: biosynthetic, additional; domains Glycos_transf_1
CP970_06685 (QEU90635.1; 249 aa, + strand): PIG-L family deacetylase. predicted role: biosynthetic, additional; domains PIG-L
CP970_06690 (QEU90636.1; 419 aa, + strand): DegT/DnrJ/EryC1/StrS family aminotransferase. predicted role: biosynthetic, additional; domain order Aminotran_1_2
CP970_06695 (QEU90637.1; 285 aa, + strand): hypothetical protein. predicted role: biosynthetic, additional; domains PhyH
CP970_06700 (QEU90638.1; 369 aa, + strand): NAD-dependent epimerase/dehydratase family protein. predicted role: biosynthetic, additional; domains RmlD_sub_bind
CP970_06705 (QEU90639.1; 277 aa, + strand): 16S rRNA methyltransferase. predicted role: resistance
CP970_06710 (QEU90640.1; 414 aa, + strand): glycosyltransferase family 1 protein. predicted role: biosynthetic, additional; domains Glycos_transf_1
rsgA (CP970_06715, QEU90641.1; 335 aa, + strand): ribosome small subunit-dependent GTPase A
CP970_06720 (QEU97142.1; 132 aa, + strand): RidA family protein
CP970_06725 (QEU90642.1; 189 aa, - strand): adenylosuccinate lyase. EC 4.3.2.2
CP970_06730 (QEU90643.1; 593 aa, + strand): 3-hydroxyacyl-CoA dehydrogenase. predicted role: biosynthetic, additional
CP970_06735 (QEU90644.1; 311 aa, + strand): TetR family transcriptional regulator. predicted role: regulatory

References: PMID 16766657, PMID 28753625